Organism: Corynebacterium glutamicum (strain R)

Sub-pathway: 2-hydroxy-3-oxobutyl phosphate from D-ribulose 5-phosphate
Step 1 of 1: Riboflavin biosynthesis protein RibBA, gene ribBA (cgR_1643), UniProt A4QEG9, EC 4.1.99.12, 3.5.4.25
  D-ribulose 5-phosphate = (2S)-2-hydroxy-3-oxobutyl phosphate + formate + H(+) [RHEA:18457]
  GTP + 4 H2O = 2,5-diamino-6-hydroxy-4-(5-phosphoribosylamino)-pyrimidine + formate + 2 phosphate + 3 H(+) [RHEA:23704]
  Cofactors: Mg(2+), Mn(2+), Zn(2+)
  Evidence for the pathway: by sequence model

Sub-pathway: 5-amino-6-(D-ribitylamino)uracil from GTP
Step 1 of 4: Riboflavin biosynthesis protein RibBA, gene ribBA (cgR_1643), UniProt A4QEG9, EC 4.1.99.12, 3.5.4.25
  D-ribulose 5-phosphate = (2S)-2-hydroxy-3-oxobutyl phosphate + formate + H(+) [RHEA:18457]
  GTP + 4 H2O = 2,5-diamino-6-hydroxy-4-(5-phosphoribosylamino)-pyrimidine + formate + 2 phosphate + 3 H(+) [RHEA:23704]
  Cofactors: Mg(2+), Mn(2+), Zn(2+)
  Evidence for the pathway: by sequence model

Sub-pathway: riboflavin from 2-hydroxy-3-oxobutyl phosphate and 5-amino-6-(D-ribitylamino)uracil
Step 1 of 2: 6,7-dimethyl-8-ribityllumazine synthase, gene ribH (cgR_1642), UniProt A4QEG8, EC 2.5.1.78
  (2S)-2-hydroxy-3-oxobutyl phosphate + 5-amino-6-(D-ribitylamino)uracil = 6,7-dimethyl-8-(1-D-ribityl)lumazine + phosphate + 2 H2O + H(+) [RHEA:26152]
  Evidence for the pathway: by sequence model

Pathway: riboflavin biosynthesis (cofactor biosynthesis) in Corynebacterium glutamicum (strain R).
